Gabrr2 (MGI:MGI:95626)
Organism: Mus musculus
Type: Gene Ontology causal activity model

Annotated activities:
- Gabrr2 has GABA-A receptor activity [PMID 12019334]
- Gabrr2 acts causally upstream of or within visual perception [PMID 12019334]
- Gabrr2 acts causally upstream of or within gamma-aminobutyric acid signaling pathway [PMID 12019334]
- Gabrr2 acts causally upstream of or within not eye photoreceptor cell development [PMID 12019334]
- Gabrr2 acts causally upstream of or within chloride transport [PMID 12019334]
Other statements:
- Gabrr2 (located in axon) [PMID 12019334]